BioModels BIOMD0000000395: Sivakumar2011 - Hedgehog Signaling Pathway

Organism: Mammalia
Publication: PMID 21978399
Annotated as: GO:0007224

Sivakumar2011 - Hedgehog Signaling Pathway
This is the current model for the Hedgehog signaling pathway. The best data for mechanism of signaling has been worked out in Drosophila, so this model is based largely on Drosophila data. Hedgehog target genes vary from tissue to tissue, so the identities of individual target genes have not been listed. The main difference between the Drosophila and mammalian Hedgehog signaling pathways is the fact that there are three mammalian homologs of Cubitus interruptus, Gli1 Gli2 and Gli3. Some or all of the mammalian homologs may be proteolytically processed, but the data are controversial. There are two mammalian Ptc genes and three mammalian Hedgehog genes as well. The pathway for Sonic Hedgehog appears to be most similar to the Drosophila hedgehog pathway.
References:
Hedgehog signaling in animal development: paradigms and principles.
Sonic hedgehog in the nervous system: functions, modifications and mechanisms.
Hedgehog signal transduction: recent findings.
Hedgehog signaling: Costal-2 bridges the transduction gap.
This model is described in the article:
A systems biology approach to model neural stem cell regulation by notch, shh, wnt, and EGF signaling pathways.
Sivakumar KC, Dhanesh SB, Shobana S, James J, Mundayoor S.
Omics: a Journal of Integrative Biology. 2011; 15(10):729-737
Abstract:
The Notch, Sonic Hedgehog (Shh), Wnt, and EGF pathways have long been known to influence cell fate specification in the developing nervous system. Here we attempted to evaluate the contemporary knowledge about neural stem cell differentiation promoted by various drug-based regulations through a systems biology approach. Our model showed the phenomenon of DAPT-mediated antagonism of Enhancer of split [E(spl)] genes and enhancement of Shh target genes by a SAG agonist that were effectively demonstrated computationally and were consistent with experimental studies. However, in the case of model simulation of Wnt and EGF pathways, the model network did not supply any concurrent results with experimental data despite the fact that drugs were added at the appropriate positions. This paves insight into the potential of crosstalks between pathways considered in our study. Therefore, we manually developed a map of signaling crosstalk, which included the species connected by representatives from Notch, Shh, Wnt, and EGF pathways and highlighted the regulation of a single target gene, Hes-1, based on drug-induced simulations. These simulations provided results that matched with experimental studies. Therefore, these signaling crosstalk models complement as a tool toward the discovery of novel regulatory processes involved in neural stem cell maintenance, proliferation, and differentiation during mammalian central nervous system development. To our knowledge, this is the first report of a simple crosstalk map that highlights the differential regulation of neural stem cell differentiation and underscores the flow of positive and negative regulatory signals modulated by drugs.

Compartments: default (size 1); Receiving cell (size 1); lipid raft (size 1); nucleus (size 1)

Species
- ATP [Receiving cell]: symbol s9; simple molecule; initial 2; CHEBI:15422. Long Name: ATP Synonym: Synonym not specified Accession: S01691
- ADP [Receiving cell]: symbol s10; simple molecule; initial 0; CHEBI:16761. Long Name: ADP Synonym: Synonym not specified Accession: S01693
- Patched [Receiving cell]: symbol s1; protein; initial 5; UniProt Q13635 PTCH1. Long Name: Patched Synonym: Ptc,Ptc1 Accession: P00689
- Hedgehog target gene [nucleus]: symbol s75; gene; initial 0; GO:0007228. Long Name: e.g., ptc Synonym: Synonym not specified Accession: G01526
- Sap18 [nucleus]: symbol s135; protein; initial 2.5; UniProt Q3MHS8. Long Name: Sap18 Synonym: Sin3-associated polypeptide 18 Accession: P00697
- Hedgehog [default]: symbol s7; protein; initial 5; UniProt Q15465 SHH. Long Name: Hedgehog Synonym: Hh,Shh,Sonic hedgehog Accession: P00688
- Complex_br_(Patched/Hedgehog) [Receiving cell]: symbol s21; complex; initial 0; GO:0043234. Long Name: Long Name: Long name not specified Synonym: Synonym not specified Accession: U05221 Heterodimer Member Info: Hedgehog#PROTEIN#Hedgehog#P00688#Hh|Shh|Sonic hedgehog#;Patched#PROTEIN#Patched#P00689#Ptc|Ptc1#
- Complex_br_(Costal2/Fused/_br_Smoothened) [Receiving cell]: symbol s46; complex; initial 0; GO:0043234. Long Name: Long Name: Smoothened Synonym: Synonym not specified Accession: U05226 Heterodimer Member Info: Smoothened#PROTEIN#Smoothened#P00685#Smo#;Fused#PROTEIN#Fused#P00686#Fu#;Costal2#PROTEIN#Costal2#P00698#Cos-2|Cos2|Costal-2#
- Complex_br_(Costal2/Smoothened/_br_Fused) [Receiving cell]: symbol s48; complex; initial 0; GO:0043234. Long Name: Long Name: Long name not specified Synonym: Synonym not specified Accession: U05228 Heterodimer Member Info: Smoothened#PROTEIN#Smoothened#P00685#Smo#;Fused#PROTEIN#Fused#P00686#Fu#;Costal2#PROTEIN#Costal2#P00698#Cos-2|Cos2|Costal-2#
- Complex_br_(Costal2/Fused/_br_Smoothened) [lipid raft]: symbol s69; complex; initial 0; GO:0043234. Long Name: Long Name: Long name not specified Synonym: Synonym not specified Accession: U05229 Heterodimer Member Info: Smoothened#PROTEIN#Smoothened#P00685#Smo#;Fused#PROTEIN#Fused#P00686#Fu#;Costal2#PROTEIN#Costal2#P00698#Cos-2|Cos2|Costal-2#
- CBP [nucleus]: symbol s71; protein; initial 2; UniProt Q92793 CREBBP. Long Name: CBP Synonym: CREB binding protein,p300 Accession: P00691
- Microtubule [Receiving cell]: symbol s68; protein; initial 0; GO:0005874. Long Name: Microtubule Synonym: Synonym not specified Accession: P00696
- Cubitus_space_interruptus [nucleus]: symbol s70; protein; initial 0; UniProt B4NUI3. Long Name: Cubitus interruptus Synonym: Ci,CiFL,Gli1,Gli2,Gli3 Accession: P00690
- Complex_br_(Cubitus_space_interruptus_space_repressor/Su(fu)) [nucleus]: symbol s128; complex; initial 2.5; GO:0043234. Long Name: Long Name: Long name not specified Synonym: Synonym not specified Accession: U05220 Heterodimer Member Info: Cubitus interruptus repressor#PROTEIN#Cubitus interruptus repressor#P00687#CiR#;Su(fu)#PROTEIN#Su(fu)#P00699#Suppressor of Fused#
- Complex_br_(Sap18/Su(fu)/_br_Cubitus_space_interruptus_space_repressor) [nucleus]: symbol s140; complex; initial 0; GO:0043234. Long Name: Long Name: Long name not specified Synonym: Synonym not specified Accession: U05217 Heterodimer Member Info: Cubitus interruptus repressor#PROTEIN#Cubitus interruptus repressor#P00687#CiR#;Sap18#PROTEIN#Sap18#P00697#Sin3-associated polypeptide 18#;Su(fu)#PROTEIN#Su(fu)#P00699#Suppressor of Fused#
- smoothened [Receiving cell]: symbol s148; protein; initial 3
- complex [Receiving cell]: symbol s150; complex; initial 3; GO:0043234
- MIcrotubule [Receiving cell]: symbol s152; protein; initial 0; GO:0005874
- sag [Receiving cell]: symbol s157; drug; initial 0.5; UniProt P10523 SAG
- Complex_br_(CBP/Cubitus) [nucleus]: symbol s158; complex; initial 0; GO:0043234
- Complex_br_(Costal2/Fused/../microtubule) [lipid raft]: symbol s159; complex; initial 0; GO:0043234
- Complex_br_(Su(fu)/Fused/../_br_Smoothened) [lipid raft]: symbol s160; complex; initial 0; GO:0043234
- Complex_br_(Su(fu)/Cubitus) [Receiving cell]: symbol s161; complex; initial 0

Reactions
1. r52 (transcriptional inhibition): Complex_br_(Sap18/Su(fu)/_br_Cubitus_space_interruptus_space_repressor) [nucleus] => Hedgehog target gene [nucleus]
   rate = kass_r52 * s140 - kdiss_r52 * s75
2. r55 (transcriptional activation): Complex_br_(CBP/Cubitus) [nucleus] => Hedgehog target gene [nucleus]
   rate = kass_r55 * s158
3. r7 (heterodimer association): Hedgehog [default] + Patched [Receiving cell] <=> Complex_br_(Patched/Hedgehog) [Receiving cell]
   rate = kass_r7 * s7 * s1 - kdiss_r7 * s21
   mass action rate law for second order forward, first order reverse, reversible reactions, two reactants, continuous scheme
4. r14 (transport): Complex_br_(Costal2/Fused/_br_Smoothened) [lipid raft] <=> Complex_br_(Costal2/Fused/_br_Smoothened) [Receiving cell]
   catalyst: Complex_br_(Patched/Hedgehog) [Receiving cell]
   rate = s21 * (kcatp_r14 / kM_r14_s69 * s69 - kcatn_r14 / kM_r14_s46 * s46) / (1 + s69 / kM_r14_s69 + s46 / kM_r14_s46)
   kinetics of non-modulated unireactant enzymes
5. r51 (heterodimer association): Sap18 [nucleus] + Complex_br_(Cubitus_space_interruptus_space_repressor/Su(fu)) [nucleus] <=> Complex_br_(Sap18/Su(fu)/_br_Cubitus_space_interruptus_space_repressor) [nucleus]
   rate = kass_r51 * s135 * s128 - kdiss_r51 * s140
   mass action rate law for second order forward, first order reverse, reversible reactions, two reactants, continuous scheme
6. r53: Cubitus_space_interruptus [nucleus] <=> Cubitus_space_interruptus [nucleus] (active)
   catalyst: Complex_br_(Costal2/Smoothened/_br_Fused) [Receiving cell]
   rate = s48 * (kcatp_r53 / kM_r53_s70 * s70 - kcatn_r53 / kM_r53_s70 * s70) / (1 + s70 / kM_r53_s70 + s70 / kM_r53_s70)
   kinetics of non-modulated unireactant enzymes
7. re24 (heterodimer association): smoothened [Receiving cell] + complex [Receiving cell] => Complex_br_(Costal2/Fused/../microtubule) [lipid raft]
   catalyst: sag [Receiving cell]
   rate = s157 * kass_re24_s157 * s148 * s150
   mass action rate law for second order irreversible reactions, two reactants, continuous scheme
8. r15: Complex_br_(Costal2/Fused/_br_Smoothened) [Receiving cell] + ATP [Receiving cell] <=> Complex_br_(Costal2/Smoothened/_br_Fused) [Receiving cell] + ADP [Receiving cell]
   catalyst: Complex_br_(Patched/Hedgehog) [Receiving cell]
   rate = s21 * (kass_r15_s21 * s46 * s9 - kdiss_r15_s21 * s48 * s10)
   reversible rapid-equilibrium random order ternary-complex mechanism with two products
9. r23 (dissociation): Complex_br_(Costal2/Fused/../microtubule) [lipid raft] <=> Microtubule [Receiving cell] + Complex_br_(Su(fu)/Fused/../_br_Smoothened) [lipid raft]
   catalyst: Complex_br_(Patched/Hedgehog) [Receiving cell]
   rate = s21 * (kass_r23_s21 * s159 - kdiss_r23_s21 * s68 * s160)
   reversible simple convenience kinetics
10. r54 (heterodimer association): Cubitus_space_interruptus [nucleus] (active) + CBP [nucleus] <=> Complex_br_(CBP/Cubitus) [nucleus]
   rate = kass_r54 * s70 * s71 - kdiss_r54 * s158
   mass action rate law for second order forward, first order reverse, reversible reactions, two reactants, continuous scheme
11. r26 (transport): Complex_br_(Su(fu)/Cubitus) [Receiving cell] <=> Cubitus_space_interruptus [nucleus]
   rate = kass_r26 * s161 - kdiss_r26 * s70
   mass action rate law for first order forward, first order reverse, reversible reactions, continuous scheme
12. r25 (dissociation): Complex_br_(Su(fu)/Fused/../_br_Smoothened) [lipid raft] <=> Complex_br_(Su(fu)/Cubitus) [Receiving cell] + Complex_br_(Costal2/Fused/_br_Smoothened) [lipid raft]
   rate = kass_r25 * s160 - kdiss_r25 * s161 * s69
   mass action rate law for first order forward, second order reverse, reversible reactions, two products, continuous scheme

Parameters
kass_r7 = 1.13; kdiss_r7 = 1.122; kcatp_r14 = 1.146; kM_r14_s69 = 1.03; kcatn_r14 = 1.75; kM_r14_s46 = 0.215; kass_r25 = 1.27; kdiss_r25 = 0.73; kass_r26 = 1.33; kdiss_r26 = 0.61; kass_r51 = 1.23; kdiss_r51 = 0.46
kass_r52 = 0.6; kdiss_r52 = 1.67; kcatp_r53 = 1.29; kM_r53_s70 = 0.79; kcatn_r53 = 1.62; kass_r54 = 1.28; kdiss_r54 = 0.71; kass_r55 = 1.56; kass_r15_s21 = 1.53; kdiss_r15_s21 = 0.89; kass_re24_s157 = 1; kass_r23_s21 = 1
kdiss_r23_s21 = 1